Organism: Homo sapiens
Source: DisGeNet, disease

Members (3):
ALDH7A1, PLPBP, SLC13A5

Category: EPILEPSY, PYRIDOXINE-DEPENDENT